Organism: Escherichia coli K-12 MG1655
Source: RegulonDB 14.5
Location: 587982-593178, reverse strand
Promoter sequences: the transcription start is the capital letter

Genes in order:
1. nfrB (b0569): cyclic di-3',5'-guanylate-activated glycosyltransferase
2. nfrA (b0568): exopolysaccharide secretion system outer membrane protein NfrA

Transcription units:
- nfrB, nfrA. Unrated evidence, PMID 8226649, 2670887, 34903052.

Operon: nfrBA
